Organism: Homo sapiens

Regulation collected from pathway and interaction resources:
- FOXP3 (Forkhead box protein P3) regulates transcription of [this gene product] [HTRIdb; PMID 20554955]
- Binding partners, no direction known: NHP2 [HINT, HuRI, IntAct; PMID 25910212, 33883742, 33961781, 34782750, 35418675, 38272871, 25416956, 30021884, 31515488, 32296183]

Intercellular roles and location: intracellular

Target: NOP10
Identifier: Q9NPE3
Protein name: H/ACA ribonucleoprotein complex subunit 3